Pathway figure: IL-15-JAK-STAT5 signaling for NK cell development
Paper: Transcription Factors Associated With IL-15 Cytokine Signaling During NK Cell Development. Xiang Wang, et al. Front Immunol. 2021;12:610789. PMC8013977, F5
Possible Homo sapiens genes, matched automatically to the figure's text: JAK2, JAK3, STAT5A, SOCS2, SOCS3, VEGFA

Caption: IL-15-JAK-STAT5 signaling for NK cell development. The IL-15Rα–IL-15 complex primarily induces the activation of the JAK–STAT5 pathway via recruiting JAK1 and JAK3. For signal transduction, JAK1 binds to the IL-2/IL-15Rβ and JAK3 combines with γc, inducing the recruitment and phosphorylation of STAT5. By oligomerizing into dimers and tetramers, phosphorylated STAT5a and STAT5b translocate into the nucleus to drive the expression of STAT-target genes encoding proteins related with NK cell development, survival, proliferation, and function, including MCL-1, BCL-2, and VEGF-A. Specifically, IL-15–JAK–STAT5 signaling also promotes the transcription of SOCS family members. SOCS proteins comprise a negative feedback loop to retrain the JAK–STAT5-mediated pathway in NK cell development.
